MNXR169103: reaction in the MetaNetX namespace

Reaction: H(+) + N(6)-(dimethylallyl)adenosine 5'-triphosphate + O2 + NADPH = 9-ribosyl-trans-zeatin 5'-triphosphate + NADP(+) + H2O
Mass and charge balanced.
Compounds:
- H(+) (MNXM1; mnx:PROTON), H, charge 1, SMILES [H+]
- N(6)-(dimethylallyl)adenosine 5'-triphosphate (MNXM3671; chebi:73532), C15H20N5O13P3, charge -4, SMILES CC(C)=CCNC1=NC=NC2=C1N=CN2[C@@H]1O[C@H](COP(=O)([O-])OP(=O)([O-])OP(=O)([O-])[O-])[C@@H](O)[C@H]1O
- O2 (MNXM735438; chebi:15379), O2, charge 0, SMILES O=O
- NADPH (MNXM738702; chebi:57783), C21H26N7O17P3, charge -4, SMILES NC(=O)C1=CN([C@@H]2O[C@H](COP(=O)([O-])OP(=O)([O-])OC[C@H]3O[C@@H](N4C=NC5=C4N=CN=C5N)[C@H](OP(=O)([O-])[O-])[C@@H]3O)[C@@H](O)[C@H]2O)C=CC1
- 9-ribosyl-trans-zeatin 5'-triphosphate (MNXM5963; chebi:87953), C15H20N5O14P3, charge -4, SMILES C/C(=C\CNC1=NC=NC2=C1N=CN2[C@@H]1O[C@H](COP(=O)([O-])OP(=O)([O-])OP(=O)([O-])[O-])[C@@H](O)[C@H]1O)CO
- NADP(+) (MNXM5; chebi:58349), C21H25N7O17P3, charge -3, SMILES NC(=O)C1=CC=C[N+]([C@@H]2O[C@H](COP(=O)([O-])OP(=O)([O-])OC[C@H]3O[C@@H](N4C=NC5=C4N=CN=C5N)[C@H](OP(=O)([O-])[O-])[C@@H]3O)[C@@H](O)[C@H]2O)=C1
- H2O (WATER; mnx:WATER), H2O, charge 0, SMILES [H]O[H]

The same reaction in each source database:
- Rhea 47820: N(6)-(dimethylallyl)adenosine 5'-triphosphate + NADPH + O2 + H(+) = 9-ribosyl-trans-zeatin 5'-triphosphate + NADP(+) + H2O
